Drug: Flupamesone
KEGG drug D07975
Also called: Flutenal (TN)

[Properties]
  Formula: C73H78F2O16
  Exact mass: 1248.5258
  Mol weight: 1249.38

[Efficacy]
  Anti-inflammatory (topical), Glucocorticoid receptor agonist

[Targets]
  NR3C1 (GR)

[Pathways of the targets]
  Neuroactive ligand-receptor interaction (hsa04080)

[Classification]
  Target-based classification of drugs > Nuclear receptors > Estrogen like receptors > 3-Ketosteroid receptor > NR3C1 (GR)

[Comment]
  Adrenal cortex hormone

[Cross-references]
  CAS: 55461-42-2
  PubChem: 96024670
  LigandBox: D07975
